MNXR194636: reaction in the MetaNetX namespace

Reaction: 2 Na(+) (MNXM27) [side 1] + Mg(2+) (MNXM653) [side 2] = 2 Na(+) (MNXM27) [side 2] + Mg(2+) (MNXM653) [side 1]
Mass and charge balanced. Transport between compartments.
Compounds:
- Na(+) (MNXM27; chebi:29101), Na, charge 1, SMILES [Na+]
- Mg(2+) (MNXM653; chebi:18420), Mg, charge 2, SMILES [Mg+2]

The same reaction in each source database:
- Rhea 66616: Mg(2+)(in) + 2 Na(+)(out) = Mg(2+)(out) + 2 Na(+)(in)
